Caption: The scheme of SUMOylation and deSUMOylation pathway. (A) Protein SUMOylation is associated with a recycling system consisting of conjugation and deconjugation pathways. Both conjugation and deconjugation enzymes mediate the dynamic and reversible process of SUMOylation. The protein SUMOylation alters protein activation, transcriptional activity, stability, and localization change. (B) SUMO proteins covalently modify certain residues of specific target substrates and change the function of these substrates. The conjugation pathway is mediated by SUMO E1, E2, E3 enzymes, whereas the deconjugation pathway is mediated by SUMOisopeptidase, SENPs.
Paper: Regulation of post-translational modification in breast cancer treatment. Kyung-Sun Heo. BMB Rep. 2019 Feb;52(2):113-118. PMC6443327, F1
Pathway figure: Scheme of SUMOylation and deSUMOylation pathway
